# Metabolic pathways (part 2 of 40)
KEGG reference pathway map01100

beta-Oxidation (module M00087):
Step 27: (S)-3-Hydroxybutanoyl-CoA <=> Acetoacetyl-CoA. Reaction R01975: (S)-3-Hydroxybutanoyl-CoA + NAD+ <=> Acetoacetyl-CoA + NADH + H+ [EC 1.1.1.35]. Catalysed by 3-hydroxyacyl-CoA dehydrogenase (HADH, K00022); 3-hydroxyacyl-CoA dehydrogenase / enoyl-CoA hydratase / 3-hydroxybutyryl-CoA epimerase (fadJ, K01782); 3-hydroxyacyl-CoA dehydrogenase / enoyl-CoA hydratase / 3-hydroxybutyryl-CoA epimerase / enoyl-CoA isomerase (fadB, K01825); enoyl-CoA hydratase / 3-hydroxyacyl-CoA dehydrogenase / 3,2-trans-enoyl-CoA isomerase (EHHADH, K07514); 3-hydroxyacyl-CoA dehydrogenase (fadN, K07516); enoyl-CoA hydratase/3-hydroxyacyl-CoA dehydrogenase (MFP2, K10527); enoyl-CoA hydratase / 3-hydroxyacyl-CoA dehydrogenase (K15016).
Step 28: Acetoacetyl-CoA <=> Acetyl-CoA. Reaction R00238: 2 Acetyl-CoA <=> CoA + Acetoacetyl-CoA [EC 2.3.1.16, 2.3.1.9]. Catalysed by acetyl-CoA C-acetyltransferase (ACAT, atoB, K00626); acetyl-CoA acyltransferase (fadA, fadI, K00632); acetyl-CoA acyltransferase 2 (ACAA2, K07508); acetyl-CoA acyltransferase (HADHB, K07509); acetyl-CoA acyltransferase 1 (ACAA1, POT1, K07513).

Bile acid biosynthesis, cholesterol => cholate/chenodeoxycholate (module M00104):
Step 1: Cholesterol <=> 7alpha-Hydroxycholesterol. Reaction R01463: Cholesterol + Oxygen + [Reduced NADPH---hemoprotein reductase] <=> 7alpha-Hydroxycholesterol + [Oxidized NADPH---hemoprotein reductase] + H2O [EC 1.14.14.23]. Catalysed by cholesterol 7alpha-monooxygenase (CYP7A1, K00489).
Step 2: 7alpha-Hydroxycholesterol <=> 7alpha-Hydroxycholest-4-en-3-one. Reaction R04263: 7alpha-Hydroxycholesterol + NAD+ <=> 7alpha-Hydroxycholest-4-en-3-one + NADH + H+ [EC 1.1.1.181]. Catalysed by cholest-5-ene-3beta,7alpha-diol 3beta-dehydrogenase (HSD3B7, K12408).
Step 3: 7alpha-Hydroxycholest-4-en-3-one <=> 4-Cholesten-7alpha,12alpha-diol-3-one. Reaction R04826: 7alpha-Hydroxycholest-4-en-3-one + [Reduced NADPH---hemoprotein reductase] + Oxygen <=> 4-Cholesten-7alpha,12alpha-diol-3-one + [Oxidized NADPH---hemoprotein reductase] + H2O [EC 1.14.14.139]. Catalysed by sterol 12-alpha-hydroxylase (CYP8B1, K07431).
Step 4: 4-Cholesten-7alpha,12alpha-diol-3-one <=> 7alpha,12alpha-Dihydroxy-5beta-cholestan-3-one. Reaction R04823: 7alpha,12alpha-Dihydroxy-5beta-cholestan-3-one + NADP+ <=> 4-Cholesten-7alpha,12alpha-diol-3-one + NADPH + H+ [EC 1.3.1.3]. Catalysed by 3-oxo-5-beta-steroid 4-dehydrogenase (AKR1D1, K00251).
Step 5: 7alpha,12alpha-Dihydroxy-5beta-cholestan-3-one <=> 3alpha,7alpha,12alpha-Trihydroxy-5beta-cholestane. Reaction R04824: 3alpha,7alpha,12alpha-Trihydroxy-5beta-cholestane + NAD+ <=> 7alpha,12alpha-Dihydroxy-5beta-cholestan-3-one + NADH + H+ [EC 1.1.1.50]. Catalysed by 3alpha-hydroxysteroid 3-dehydrogenase / chlordecone reductase (AKR1C4, K00037). Alternatively: Reaction R04825: 3alpha,7alpha,12alpha-Trihydroxy-5beta-cholestane + NADP+ <=> 7alpha,12alpha-Dihydroxy-5beta-cholestan-3-one + NADPH + H+ [EC 1.1.1.50]. Catalysed by 3alpha-hydroxysteroid 3-dehydrogenase / chlordecone reductase (AKR1C4, K00037).
Step 6: 3alpha,7alpha,12alpha-Trihydroxy-5beta-cholestane <=> 3alpha,7alpha,12alpha,26-Tetrahydroxy-5beta-cholestane. Reaction R04807: 3alpha,7alpha,12alpha-Trihydroxy-5beta-cholestane + Oxygen + 2 H+ + 2 Reduced adrenal ferredoxin <=> 3alpha,7alpha,12alpha,26-Tetrahydroxy-5beta-cholestane + H2O + 2 Oxidized adrenal ferredoxin [EC 1.14.15.15]. Catalysed by cholestanetriol 26-monooxygenase (CYP27A1, K00488).
Step 7: Reaction R08759: 3alpha,7alpha,12alpha,26-Tetrahydroxy-5beta-cholestane <=> 3alpha,7alpha,12alpha-Trihydroxy-5beta-cholestan-26-al [EC 1.14.15.15]. Catalysed by cholestanetriol 26-monooxygenase (CYP27A1, K00488).
Step 8: 3alpha,7alpha,12alpha-Trihydroxy-5beta-cholestan-26-al <=> 3alpha,7alpha,12alpha-Trihydroxy-5beta-cholestanoate. Reaction R08761: 3alpha,7alpha,12alpha-Trihydroxy-5beta-cholestan-26-al + Oxygen + 2 H+ + 2 Reduced adrenal ferredoxin <=> 3alpha,7alpha,12alpha-Trihydroxy-5beta-cholestanoate + H2O + 2 Oxidized adrenal ferredoxin [EC 1.14.15.15]. Catalysed by cholestanetriol 26-monooxygenase (CYP27A1, K00488).
Step 9: 3alpha,7alpha,12alpha-Trihydroxy-5beta-cholestanoate <=> (25R)-3alpha,7alpha,12alpha-Trihydroxy-5beta-cholestan-26-oyl-CoA. Reaction R08733: 3alpha,7alpha,12alpha-Trihydroxy-5beta-cholestanoate + ATP + CoA <=> (25R)-3alpha,7alpha,12alpha-Trihydroxy-5beta-cholestan-26-oyl-CoA + AMP + Diphosphate [EC 6.2.1.7]. Catalysed by solute carrier family 27 (fatty acid transporter), member 5 (SLC27A5, FATP5, K08748).
Step 10: Reaction R08734: (25R)-3alpha,7alpha,12alpha-Trihydroxy-5beta-cholestan-26-oyl-CoA <=> (25S)-3alpha,7alpha,12alpha-Trihydroxy-5beta-cholestan-26-oyl-CoA [EC 5.1.99.4]. Catalysed by alpha-methylacyl-CoA racemase (AMACR, mcr, K01796).
Step 11: (25S)-3alpha,7alpha,12alpha-Trihydroxy-5beta-cholestan-26-oyl-CoA <=> (24E)-3alpha,7alpha,12alpha-Trihydroxy-5beta-cholest-24-enoyl-CoA. Reaction R08735: (25S)-3alpha,7alpha,12alpha-Trihydroxy-5beta-cholestan-26-oyl-CoA + Acceptor <=> (24E)-3alpha,7alpha,12alpha-Trihydroxy-5beta-cholest-24-enoyl-CoA + Reduced acceptor [EC 1.17.99.3]. Catalysed by 3alpha,7alpha,12alpha-trihydroxy-5beta-cholestanoyl-CoA 24-hydroxylase (ACOX2, K10214).
Step 12: (24E)-3alpha,7alpha,12alpha-Trihydroxy-5beta-cholest-24-enoyl-CoA <=> (24R,25R)-3alpha,7alpha,12alpha,24-Tetrahydroxy-5beta-cholestanoyl-CoA. Reaction R04813: (24R,25R)-3alpha,7alpha,12alpha,24-Tetrahydroxy-5beta-cholestanoyl-CoA <=> (24E)-3alpha,7alpha,12alpha-Trihydroxy-5beta-cholest-24-enoyl-CoA + H2O [EC 4.2.1.107]. Catalysed by (3R)-3-hydroxyacyl-CoA dehydrogenase / 3a,7a,12a-trihydroxy-5b-cholest-24-enoyl-CoA hydratase / enoyl-CoA hydratase 2 (HSD17B4, K12405).
Step 13: (24R,25R)-3alpha,7alpha,12alpha,24-Tetrahydroxy-5beta-cholestanoyl-CoA <=> 3alpha,7alpha,12alpha-Trihydroxy-5beta-24-oxocholestanoyl-CoA. Reaction R04812: (24R,25R)-3alpha,7alpha,12alpha,24-Tetrahydroxy-5beta-cholestanoyl-CoA + NAD+ <=> 3alpha,7alpha,12alpha-Trihydroxy-5beta-24-oxocholestanoyl-CoA + NADH + H+ [EC 1.1.1.-]. Catalysed by (3R)-3-hydroxyacyl-CoA dehydrogenase / 3a,7a,12a-trihydroxy-5b-cholest-24-enoyl-CoA hydratase / enoyl-CoA hydratase 2 (HSD17B4, K12405).
Step 14: 3alpha,7alpha,12alpha-Trihydroxy-5beta-24-oxocholestanoyl-CoA <=> Choloyl-CoA. Reaction R03719: Propanoyl-CoA + Choloyl-CoA <=> CoA + 3alpha,7alpha,12alpha-Trihydroxy-5beta-24-oxocholestanoyl-CoA [EC 2.3.1.176]. Catalysed by sterol carrier protein 2 (SCP2, SCPX, K08764).
Step 15: Choloyl-CoA <=> Cholic acid. Reaction R07296: Choloyl-CoA + H2O <=> Cholic acid + CoA [EC 3.1.2.27]. Catalysed by bile acid-CoA:amino acid N-acyltransferase (BAAT, K00659); acyl-CoA thioesterase 8 (ACOT8, PTE, K11992).
Step 16: From the product of step 2: 7alpha-Hydroxycholest-4-en-3-one <=> 7alpha-Hydroxy-5beta-cholestan-3-one. Reaction R04817: 7alpha-Hydroxy-5beta-cholestan-3-one + NADP+ <=> 7alpha-Hydroxycholest-4-en-3-one + NADPH + H+ [EC 1.3.1.3]. Catalysed by 3-oxo-5-beta-steroid 4-dehydrogenase (AKR1D1, K00251).
Step 17: 7alpha-Hydroxy-5beta-cholestan-3-one <=> 3alpha,7alpha-Dihydroxy-5beta-cholestane. Reaction R04818: 3alpha,7alpha-Dihydroxy-5beta-cholestane + NAD+ <=> 7alpha-Hydroxy-5beta-cholestan-3-one + NADH + H+ [EC 1.1.1.50]. Catalysed by 3alpha-hydroxysteroid 3-dehydrogenase / chlordecone reductase (AKR1C4, K00037). Alternatively: Reaction R04819: 3alpha,7alpha-Dihydroxy-5beta-cholestane + NADP+ <=> 7alpha-Hydroxy-5beta-cholestan-3-one + NADPH + H+ [EC 1.1.1.50]. Catalysed by 3alpha-hydroxysteroid 3-dehydrogenase / chlordecone reductase (AKR1C4, K00037).
Step 18: 3alpha,7alpha-Dihydroxy-5beta-cholestane <=> 3alpha,7alpha,26-Trihydroxy-5beta-cholestane. Reaction R04806: 3alpha,7alpha-Dihydroxy-5beta-cholestane + Oxygen + 2 H+ + 2 Reduced adrenal ferredoxin <=> 3alpha,7alpha,26-Trihydroxy-5beta-cholestane + H2O + 2 Oxidized adrenal ferredoxin [EC 1.14.15.15]. Catalysed by cholestanetriol 26-monooxygenase (CYP27A1, K00488).
Step 19: Reaction R08758: 3alpha,7alpha,26-Trihydroxy-5beta-cholestane <=> 3alpha,7alpha-Dihydroxy-5beta-cholestan-26-al [EC 1.14.15.15]. Catalysed by cholestanetriol 26-monooxygenase (CYP27A1, K00488).
Step 20: 3alpha,7alpha-Dihydroxy-5beta-cholestan-26-al <=> 3alpha,7alpha-Dihydroxy-5beta-cholestanate. Reaction R08760: 3alpha,7alpha-Dihydroxy-5beta-cholestan-26-al + Oxygen + 2 H+ + 2 Reduced adrenal ferredoxin <=> 3alpha,7alpha-Dihydroxy-5beta-cholestanate + H2O + 2 Oxidized adrenal ferredoxin [EC 1.14.15.15]. Catalysed by cholestanetriol 26-monooxygenase (CYP27A1, K00488).
Step 21: 3alpha,7alpha-Dihydroxy-5beta-cholestanate <=> (25R)-3alpha,7alpha-Dihydroxy-5beta-cholestanoyl-CoA. Reaction R08738: 3alpha,7alpha-Dihydroxy-5beta-cholestanate + ATP + CoA <=> (25R)-3alpha,7alpha-Dihydroxy-5beta-cholestanoyl-CoA + AMP + Diphosphate [EC 6.2.1.7]. Catalysed by solute carrier family 27 (fatty acid transporter), member 5 (SLC27A5, FATP5, K08748).
Step 22: Reaction R08739: (25R)-3alpha,7alpha-Dihydroxy-5beta-cholestanoyl-CoA <=> (25S)-3alpha,7alpha-Dihydroxy-5beta-cholestanoyl-CoA [EC 5.1.99.4]. Catalysed by alpha-methylacyl-CoA racemase (AMACR, mcr, K01796).
Step 23: (25S)-3alpha,7alpha-Dihydroxy-5beta-cholestanoyl-CoA <=> (24E)-3alpha,7alpha-Dihydroxy-5beta-cholest-24-enoyl-CoA. Reaction R08740: (25S)-3alpha,7alpha-Dihydroxy-5beta-cholestanoyl-CoA + Acceptor <=> (24E)-3alpha,7alpha-Dihydroxy-5beta-cholest-24-enoyl-CoA + Reduced acceptor [EC 1.17.99.3]. Catalysed by 3alpha,7alpha,12alpha-trihydroxy-5beta-cholestanoyl-CoA 24-hydroxylase (ACOX2, K10214).
Step 24: (24E)-3alpha,7alpha-Dihydroxy-5beta-cholest-24-enoyl-CoA <=> (24R,25R)-3alpha,7alpha,24-Trihydroxy-5beta-cholestanoyl-CoA. Reaction R04809: (24E)-3alpha,7alpha-Dihydroxy-5beta-cholest-24-enoyl-CoA + H2O <=> (24R,25R)-3alpha,7alpha,24-Trihydroxy-5beta-cholestanoyl-CoA [EC 4.2.1.107]. Catalysed by (3R)-3-hydroxyacyl-CoA dehydrogenase / 3a,7a,12a-trihydroxy-5b-cholest-24-enoyl-CoA hydratase / enoyl-CoA hydratase 2 (HSD17B4, K12405).
Step 25: (24R,25R)-3alpha,7alpha,24-Trihydroxy-5beta-cholestanoyl-CoA <=> 3alpha,7alpha-Dihydroxy-5beta-24-oxocholestanoyl-CoA. Reaction R04810: (24R,25R)-3alpha,7alpha,24-Trihydroxy-5beta-cholestanoyl-CoA + NAD+ <=> 3alpha,7alpha-Dihydroxy-5beta-24-oxocholestanoyl-CoA + NADH + H+ [EC 1.1.1.-]. Catalysed by (3R)-3-hydroxyacyl-CoA dehydrogenase / 3a,7a,12a-trihydroxy-5b-cholest-24-enoyl-CoA hydratase / enoyl-CoA hydratase 2 (HSD17B4, K12405).
Step 26: 3alpha,7alpha-Dihydroxy-5beta-24-oxocholestanoyl-CoA <=> Chenodeoxycholoyl-CoA. Reaction R04811: Propanoyl-CoA + Chenodeoxycholoyl-CoA <=> CoA + 3alpha,7alpha-Dihydroxy-5beta-24-oxocholestanoyl-CoA [EC 2.3.1.176]. Catalysed by sterol carrier protein 2 (SCP2, SCPX, K08764).
Step 27: Chenodeoxycholoyl-CoA <=> Chenodeoxycholate. Reaction R03974: Chenodeoxycholate + CoA <=> Chenodeoxycholoyl-CoA + H2O [EC 3.1.2.27]. Catalysed by bile acid-CoA:amino acid N-acyltransferase (BAAT, K00659); acyl-CoA thioesterase 8 (ACOT8, PTE, K11992).

Fatty acid elongation in mitochondria (module M00085):
Step 1: Acyl-CoA + Acetyl-CoA => 3-Oxoacyl-CoA. Reaction R00391: Acyl-CoA + Acetyl-CoA <=> CoA + 3-Oxoacyl-CoA [EC 2.3.1.16]. Catalysed by acetyl-CoA acyltransferase 2 (ACAA2, K07508); acetyl-CoA acyltransferase (HADHB, K07509).
Step 2: 3-Oxoacyl-CoA => (3S)-3-Hydroxyacyl-CoA. Reaction R01778: (3S)-3-Hydroxyacyl-CoA + NAD+ <=> 3-Oxoacyl-CoA + NADH + H+ [EC 1.1.1.211, 1.1.1.35]. Catalysed by 3-hydroxyacyl-CoA dehydrogenase (HADH, K00022); enoyl-CoA hydratase / long-chain 3-hydroxyacyl-CoA dehydrogenase (HADHA, K07515).
Step 3: (3S)-3-Hydroxyacyl-CoA => trans-2,3-Dehydroacyl-CoA. Reaction R02685: (3S)-3-Hydroxyacyl-CoA <=> trans-2,3-Dehydroacyl-CoA + H2O [EC 4.2.1.17, 4.2.1.74]. Catalysed by enoyl-CoA hydratase (ECHS1, K07511); enoyl-CoA hydratase / long-chain 3-hydroxyacyl-CoA dehydrogenase (HADHA, K07515).
Step 4: trans-2,3-Dehydroacyl-CoA => Acyl-CoA. Reaction R07162: Acyl-CoA + NADP+ <=> trans-2,3-Dehydroacyl-CoA + NADPH + H+ [EC 1.3.1.38]. Catalysed by mitochondrial enoyl-[acyl-carrier protein] reductase / trans-2-enoyl-CoA reductase (MECR, NRBF1, K07512).
Step 5: From the substrate of step 1: Butanoyl-CoA + Acetyl-CoA <=> 3-Oxohexanoyl-CoA. Reaction R01177 (ACAT, fadA, ACAA2, HADHB, ACAA1), as in step 24 of module M00087.
Step 6: 3-Oxohexanoyl-CoA <=> (S)-Hydroxyhexanoyl-CoA. Reaction R04748 (HADH, fadJ, fadB, EHHADH, HADHA, fadN, MFP2), as in step 23 of module M00087.
Step 7: (S)-Hydroxyhexanoyl-CoA <=> trans-Hex-2-enoyl-CoA. Reaction R04749 (paaF, fadJ, fadB, ECHS1, EHHADH, HADHA, MFP2), as in step 22 of module M00087.
Step 8: trans-Hex-2-enoyl-CoA <=> Hexanoyl-CoA. Reaction R06985: trans-Hex-2-enoyl-CoA + NADPH + H+ <=> Hexanoyl-CoA + NADP+ [EC 1.3.1.38, 1.3.1.8]. Catalysed by mitochondrial enoyl-[acyl-carrier protein] reductase / trans-2-enoyl-CoA reductase (MECR, NRBF1, K07512).
Step 9: Hexanoyl-CoA + Acetyl-CoA <=> 3-Oxooctanoyl-CoA. Reaction R04747 (fadA, ACAA2, HADHB, ACAA1), as in step 20 of module M00087.
Step 10: 3-Oxooctanoyl-CoA <=> (S)-3-Hydroxyoctanoyl-CoA. Reaction R04745 (HADH, fadJ, fadB, EHHADH, HADHA, fadN, MFP2), as in step 19 of module M00087.
Step 11: (S)-3-Hydroxyoctanoyl-CoA <=> trans-Oct-2-enoyl-CoA. Reaction R04746 (paaF, fadJ, fadB, ECHS1, EHHADH, HADHA, MFP2), as in step 18 of module M00087.
Step 12: trans-Oct-2-enoyl-CoA <=> Octanoyl-CoA. Reaction R03776: Octanoyl-CoA + NADP+ <=> trans-Oct-2-enoyl-CoA + NADPH + H+ [EC 1.3.1.38, 1.3.1.8]. Catalysed by mitochondrial enoyl-[acyl-carrier protein] reductase / trans-2-enoyl-CoA reductase (MECR, NRBF1, K07512).
Step 13: Octanoyl-CoA + Acetyl-CoA <=> 3-Oxodecanoyl-CoA. Reaction R03778 (fadA, ACAA2, HADHB, ACAA1), as in step 16 of module M00087.
Step 14: 3-Oxodecanoyl-CoA <=> (S)-Hydroxydecanoyl-CoA. Reaction R04743 (HADH, EHHADH, HADHA, fadN, MFP2), as in step 15 of module M00087.
Step 15: (S)-Hydroxydecanoyl-CoA <=> trans-Dec-2-enoyl-CoA. Reaction R04744 (paaF, fadJ, fadB, ECHS1, EHHADH, HADHA, MFP2), as in step 14 of module M00087.
Step 16: trans-Dec-2-enoyl-CoA <=> Decanoyl-CoA. Reaction R04753: Decanoyl-CoA + NADP+ <=> trans-Dec-2-enoyl-CoA + NADPH + H+ [EC 1.3.1.38, 1.3.1.8]. Catalysed by mitochondrial enoyl-[acyl-carrier protein] reductase / trans-2-enoyl-CoA reductase (MECR, NRBF1, K07512).
Step 17: Decanoyl-CoA + Acetyl-CoA <=> 3-Oxododecanoyl-CoA. Reaction R04742 (fadA, ACAA2, HADHB, ACAA1), as in step 12 of module M00087.
Step 18: 3-Oxododecanoyl-CoA <=> (S)-3-Hydroxydodecanoyl-CoA. Reaction R04741 (HADH, fadJ, fadB, EHHADH, HADHA, fadN, MFP2), as in step 11 of module M00087.
Step 19: (S)-3-Hydroxydodecanoyl-CoA <=> 2-trans-Dodecenoyl-CoA. Reaction R04170 (paaF, fadJ, fadB, ECHS1, EHHADH, HADHA, MFP2), as in step 10 of module M00087.
Step 20: 2-trans-Dodecenoyl-CoA <=> Lauroyl-CoA. Reaction R03856: Lauroyl-CoA + NADP+ <=> 2-trans-Dodecenoyl-CoA + NADPH + H+ [EC 1.3.1.38, 1.3.1.8]. Catalysed by mitochondrial enoyl-[acyl-carrier protein] reductase / trans-2-enoyl-CoA reductase (MECR, NRBF1, K07512).
Step 21: Lauroyl-CoA + Acetyl-CoA <=> 3-Oxotetradecanoyl-CoA. Reaction R03858 (fadA, ACAA2, HADHB, ACAA1), as in step 8 of module M00087.
Step 22: 3-Oxotetradecanoyl-CoA <=> (S)-3-Hydroxytetradecanoyl-CoA. Reaction R04739 (HADH, fadJ, fadB, EHHADH, HADHA, fadN, MFP2), as in step 7 of module M00087.
Step 23: (S)-3-Hydroxytetradecanoyl-CoA <=> trans-Tetradec-2-enoyl-CoA. Reaction R04740 (paaF, fadJ, fadB, ECHS1, EHHADH, HADHA, MFP2), as in step 6 of module M00087.
Step 24: trans-Tetradec-2-enoyl-CoA <=> Tetradecanoyl-CoA. Reaction R03989: Tetradecanoyl-CoA + NADP+ <=> trans-Tetradec-2-enoyl-CoA + NADPH + H+ [EC 1.3.1.38, 1.3.1.8]. Catalysed by mitochondrial enoyl-[acyl-carrier protein] reductase / trans-2-enoyl-CoA reductase (MECR, NRBF1, K07512).
Step 25: Tetradecanoyl-CoA + Acetyl-CoA <=> 3-Oxopalmitoyl-CoA. Reaction R03991 (fadA, ACAA2, HADHB, ACAA1), as in step 4 of module M00087.
Step 26: 3-Oxopalmitoyl-CoA <=> (S)-3-Hydroxyhexadecanoyl-CoA. Reaction R04737 (HADH, fadJ, fadB, EHHADH, HADHA, fadN, MFP2), as in step 3 of module M00087.
Step 27: (S)-3-Hydroxyhexadecanoyl-CoA <=> trans-Hexadec-2-enoyl-CoA. Reaction R04738 (paaF, fadJ, fadB, ECHS1, EHHADH, HADHA, MFP2), as in step 2 of module M00087.
Step 28: trans-Hexadec-2-enoyl-CoA <=> Palmitoyl-CoA. Reaction R01278: Palmitoyl-CoA + NADP+ <=> trans-Hexadec-2-enoyl-CoA + NADPH + H+ [EC 1.3.1.38, 1.3.1.8]. Catalysed by mitochondrial enoyl-[acyl-carrier protein] reductase / trans-2-enoyl-CoA reductase (MECR, NRBF1, K07512).

Phytosterol biosynthesis, squalene 2,3-epoxide => campesterol/sitosterol (module M00917):
Step 1: Reaction R03200: (S)-2,3-Epoxysqualene <=> Cycloartenol [EC 5.4.99.8]. Catalysed by cycloartenol synthase (CAS1, K01853).
Step 2: Cycloartenol <=> 24-Methylidenecycloartanol. Reaction R07481: Cycloartenol + S-Adenosyl-L-methionine <=> 24-Methylidenecycloartanol + S-Adenosyl-L-homocysteine [EC 2.1.1.41]. Catalysed by sterol 24-C-methyltransferase (SMT1, ERG6, K00559).
Step 3: 24-Methylidenecycloartanol <=> 3beta-Hydroxy-4beta,14alpha-dimethyl-9beta,19-cyclo-5alpha-ergost-24(24(1))-en-4alpha-carboxylate. Reaction R12377: 24-Methylidenecycloartanol + 6 Ferrocytochrome b5 + 3 Oxygen + 6 H+ <=> 3beta-Hydroxy-4beta,14alpha-dimethyl-9beta,19-cyclo-5alpha-ergost-24(24(1))-en-4alpha-carboxylate + 6 Ferricytochrome b5 + 4 H2O [EC 1.14.18.10]. Catalysed by plant 4,4-dimethylsterol C-4alpha-methyl-monooxygenase (SMO1, K14423).
Step 4: 3beta-Hydroxy-4beta,14alpha-dimethyl-9beta,19-cyclo-5alpha-ergost-24(24(1))-en-4alpha-carboxylate <=> Cycloeucalenone. Reaction R12371: 3beta-Hydroxy-4beta,14alpha-dimethyl-9beta,19-cyclo-5alpha-ergost-24(24(1))-en-4alpha-carboxylate + NAD+ <=> Cycloeucalenone + NADH + CO2 + H+ [EC 1.1.1.418]. Catalysed by plant 3beta-hydroxysteroid-4alpha-carboxylate 3-dehydrogenase (K23558).
Step 5: Cycloeucalenone <=> Cycloeucalenol. Reaction R12399: Cycloeucalenone + NADPH + H+ <=> Cycloeucalenol + NADP+ [EC 1.1.1.270]. Enzyme: 3beta-hydroxysteroid 3-dehydrogenase.
Step 6: Reaction R03775: Cycloeucalenol <=> Obtusifoliol [EC 5.5.1.9]. Catalysed by cycloeucalenol cycloisomerase (CPI1, K08246).
Step 7: Obtusifoliol <=> 4alpha-Methyl-5alpha-ergosta-8,14,24(28)-trien-3beta-ol. Reaction R05731: Obtusifoliol + 3 [Reduced NADPH---hemoprotein reductase] + 3 Oxygen <=> 4alpha-Methyl-5alpha-ergosta-8,14,24(28)-trien-3beta-ol + Formate + 3 [Oxidized NADPH---hemoprotein reductase] + 4 H2O [EC 1.14.14.154]. Catalysed by sterol 14alpha-demethylase (CYP51, K05917).
Step 8: 4alpha-Methyl-5alpha-ergosta-8,14,24(28)-trien-3beta-ol <=> 4alpha-Methylfecosterol. Reaction R07483: 4alpha-Methyl-5alpha-ergosta-8,14,24(28)-trien-3beta-ol + NADPH + H+ <=> 4alpha-Methylfecosterol + NADP+ [EC 1.3.1.70]. Catalysed by Delta14-sterol reductase (TM7SF2, ERG24, K00222).
Step 9: Reaction R07484: 4alpha-Methylfecosterol <=> 24-Methylenelophenol [EC 5.3.3.5]. Catalysed by cholestenol Delta-isomerase (EBP, K01824).
Step 10: 24-Methylenelophenol <=> 24-Ethylidenelophenol. Reaction R05776: S-Adenosyl-L-methionine + 24-Methylenelophenol <=> S-Adenosyl-L-homocysteine + 24-Ethylidenelophenol [EC 2.1.1.143]. Catalysed by 24-methylenesterol C-methyltransferase (K08242).
Step 11: 24-Ethylidenelophenol <=> 4alpha-Carboxy-stigmasta-7,24(24(1))-dien-3beta-ol. Reaction R12379: 24-Ethylidenelophenol + 6 Ferrocytochrome b5 + 3 Oxygen + 6 H+ <=> 4alpha-Carboxy-stigmasta-7,24(24(1))-dien-3beta-ol + 6 Ferricytochrome b5 + 4 H2O [EC 1.14.18.11]. Catalysed by plant 4alpha-monomethylsterol monooxygenase (SMO2, K14424).
Step 12: 4alpha-Carboxy-stigmasta-7,24(24(1))-dien-3beta-ol <=> Avenastenone. Reaction R12376: 4alpha-Carboxy-stigmasta-7,24(24(1))-dien-3beta-ol + NAD+ <=> Avenastenone + NADH + CO2 + H+ [EC 1.1.1.418]. Catalysed by plant 3beta-hydroxysteroid-4alpha-carboxylate 3-dehydrogenase (K23558).
Step 13: Avenastenone <=> Delta7-Avenasterol. Reaction R12401: Avenastenone + NADPH + H+ <=> Delta7-Avenasterol + NADP+ [EC 1.1.1.270]. Enzyme: 3beta-hydroxysteroid 3-dehydrogenase.
Step 14: Delta7-Avenasterol <=> 5-Dehydroavenasterol. Reaction R07486: Delta7-Avenasterol + 2 Ferrocytochrome b5 + Oxygen + 2 H+ <=> 5-Dehydroavenasterol + 2 Ferricytochrome b5 + 2 H2O [EC 1.14.19.20]. Catalysed by Delta7-sterol 5-desaturase (SC5DL, ERG3, K00227).
Step 15: Reaction R07487: 5-Dehydroavenasterol <=> Isofucosterol [EC 1.3.1.21]. Catalysed by 7-dehydrocholesterol reductase (DHCR7, K00213).
Step 16: Isofucosterol <=> beta-Sitosterol. Reaction R07488: Isofucosterol + NADPH + H+ <=> beta-Sitosterol + NADP+ [EC 1.3.1.-]. Catalysed by Delta24-sterol reductase (DHCR24, DWF1, K09828).
Step 17: From the product of step 9: 24-Methylenelophenol <=> 3beta-Hydroxyergosta-7,24(24(1))-dien-4alpha-carboxylate. Reaction R12378: 24-Methylenelophenol + 6 Ferrocytochrome b5 + 3 Oxygen + 6 H+ <=> 3beta-Hydroxyergosta-7,24(24(1))-dien-4alpha-carboxylate + 6 Ferricytochrome b5 + 4 H2O [EC 1.14.18.11]. Catalysed by plant 4alpha-monomethylsterol monooxygenase (SMO2, K14424).
Step 18: 3beta-Hydroxyergosta-7,24(24(1))-dien-4alpha-carboxylate <=> Episterone. Reaction R12375: 3beta-Hydroxyergosta-7,24(24(1))-dien-4alpha-carboxylate + NAD+ <=> Episterone + NADH + CO2 + H+ [EC 1.1.1.418]. Catalysed by plant 3beta-hydroxysteroid-4alpha-carboxylate 3-dehydrogenase (K23558).
Step 19: Episterone <=> Episterol. Reaction R12400: Episterone + NADPH + H+ <=> Episterol + NADP+ [EC 1.1.1.270]. Enzyme: 3beta-hydroxysteroid 3-dehydrogenase.
Step 20: Episterol <=> 5-Dehydroepisterol. Reaction R07491: Episterol + 2 Ferrocytochrome b5 + Oxygen + 2 H+ <=> 5-Dehydroepisterol + 2 Ferricytochrome b5 + 2 H2O [EC 1.14.19.20]. Catalysed by Delta7-sterol 5-desaturase (SC5DL, ERG3, K00227).
Step 21: Reaction R07492: 5-Dehydroepisterol <=> 24-Methylenecholesterol [EC 1.3.1.21]. Catalysed by 7-dehydrocholesterol reductase (DHCR7, K00213).
Step 22: 24-Methylenecholesterol <=> Campesterol. Reaction R07493: 24-Methylenecholesterol + NADPH + H+ <=> Campesterol + NADP+ [EC 1.3.1.-]. Catalysed by Delta24-sterol reductase (DHCR24, DWF1, K09828).

3-Hydroxypropionate bi-cycle (module M00376):
Step 1: Acetyl-CoA <=> Malonyl-CoA. Reaction R00742: ATP + Acetyl-CoA + HCO3- <=> ADP + Orthophosphate + Malonyl-CoA [EC 6.4.1.2]. Catalysed by acetyl-CoA carboxylase / biotin carboxylase 2 (ACACB, K01946); acetyl-CoA carboxylase, biotin carboxylase subunit (accC, K01961); acetyl-CoA carboxylase carboxyl transferase subunit alpha (accA, K01962); acetyl-CoA carboxylase carboxyl transferase subunit beta (accD, K01963); acetyl-CoA/propionyl-CoA carboxylase (K01964); acetyl-CoA carboxylase biotin carboxyl carrier protein (accB, bccP, K02160); acetyl-CoA carboxylase / biotin carboxylase 1 (ACACA, K11262); acetyl-CoA/propionyl-CoA/long-chain acyl-CoA carboxylase, biotin carboxylase, biotin carboxyl carrier protein (bccA, pccA, K11263); acetyl-CoA/propionyl-CoA carboxylase (K15036); biotin carboxyl carrier protein (K15037); acetyl-CoA/propionyl-CoA carboxylase carboxyl transferase subunit (accD6, K18472); acetyl-CoA/propionyl-CoA carboxylase (K18603); acetyl-CoA/propionyl-CoA carboxylase (K18604); biotin carboxyl carrier protein (K18605); acetyl-CoA/propionyl-CoA carboxylase carboxyl transferase subunit (pccB, K19312); acetyl-CoA/propionyl-CoA carboxylase, PccX subunit (pccX, K22568).
Step 2: Malonyl-CoA <=> 3-Oxopropanoate. Reaction R00740: 3-Oxopropanoate + CoA + NADP+ <=> Malonyl-CoA + NADPH + H+ [EC 1.2.1.75]. Catalysed by malonyl-CoA reductase / 3-hydroxypropionate dehydrogenase (NADP+) (mcr, K14468); malonyl-CoA/succinyl-CoA reductase (NADPH) (K15017).
Step 3: 3-Oxopropanoate <=> 3-Hydroxypropanoate. Reaction R09289: 3-Hydroxypropanoate + NADP+ <=> 3-Oxopropanoate + NADPH + H+ [EC 1.1.1.298, 1.1.1.-]. Catalysed by 3-hydroxypropanoate dehydrogenase (rutE, K09019); malonyl-CoA reductase / 3-hydroxypropionate dehydrogenase (NADP+) (mcr, K14468); 3-hydroxypropionate dehydrogenase (NADP+) (K15039); 3-hydroxy acid dehydrogenase / malonic semialdehyde reductase (ydfG, K16066); malonic semialdehyde reductase (K18602).
Step 4: 3-Hydroxypropanoate <=> 3-Hydroxypropionyl-CoA. Reaction R09286: 3-Hydroxypropionyl-CoA + Diphosphate + AMP <=> 3-Hydroxypropanoate + CoA + ATP [EC 6.2.1.36]. Catalysed by acrylyl-CoA reductase (NADPH) / 3-hydroxypropionyl-CoA dehydratase / 3-hydroxypropionyl-CoA synthetase (K14469); 3-hydroxypropionyl-coenzyme A synthetase (K15018).
Step 5: 3-Hydroxypropionyl-CoA <=> Propenoyl-CoA. Reaction R03045: 3-Hydroxypropionyl-CoA <=> Propenoyl-CoA + H2O [EC 4.2.1.116, 4.2.1.17, 4.2.1.-]. Catalysed by enoyl-CoA hydratase (paaF, echA, K01692); 3-hydroxyacyl-CoA dehydrogenase / enoyl-CoA hydratase / 3-hydroxybutyryl-CoA epimerase (fadJ, K01782); 3-hydroxyacyl-CoA dehydrogenase / enoyl-CoA hydratase / 3-hydroxybutyryl-CoA epimerase / enoyl-CoA isomerase (fadB, K01825); enoyl-CoA hydratase (ECHS1, K07511); enoyl-CoA hydratase / 3-hydroxyacyl-CoA dehydrogenase / 3,2-trans-enoyl-CoA isomerase (EHHADH, K07514); enoyl-CoA hydratase / long-chain 3-hydroxyacyl-CoA dehydrogenase (HADHA, K07515); acrylyl-CoA reductase (NADPH) / 3-hydroxypropionyl-CoA dehydratase / 3-hydroxypropionyl-CoA synthetase (K14469); multifunctional beta-oxidation protein (FOX2, K14729); 3-hydroxypropionyl-coenzyme A dehydratase (K15019).
Step 6: Propenoyl-CoA <=> Propanoyl-CoA. Reaction R00919: Propanoyl-CoA + NADP+ <=> Propenoyl-CoA + NADPH + H+ [EC 1.3.1.84, 1.3.1.-]. Catalysed by acrylyl-CoA reductase (NADPH) / 3-hydroxypropionyl-CoA dehydratase / 3-hydroxypropionyl-CoA synthetase (K14469); acryloyl-coenzyme A reductase (K15020); acrylyl-CoA reductase (NADPH) (acuI, K19745).
Step 7: Propanoyl-CoA <=> (S)-Methylmalonyl-CoA. Reaction R01859: ATP + Propanoyl-CoA + HCO3- <=> ADP + Orthophosphate + (S)-Methylmalonyl-CoA [EC 6.4.1.3]. Catalysed by acetyl-CoA/propionyl-CoA carboxylase (K01964); propionyl-CoA carboxylase alpha subunit (PCCA, pccA, K01965); propionyl-CoA carboxylase beta subunit (PCCB, pccB, K01966); acetyl-CoA/propionyl-CoA/long-chain acyl-CoA carboxylase, biotin carboxylase, biotin carboxyl carrier protein (bccA, pccA, K11263); acetyl-CoA/propionyl-CoA carboxylase (K15036); biotin carboxyl carrier protein (K15037); propionyl-CoA carboxylase (K15052); acetyl-CoA/propionyl-CoA carboxylase carboxyl transferase subunit (accD6, K18472); acetyl-CoA/propionyl-CoA carboxylase (K18603); acetyl-CoA/propionyl-CoA carboxylase (K18604); biotin carboxyl carrier protein (K18605); acetyl-CoA/propionyl-CoA carboxylase carboxyl transferase subunit (pccB, K19312); acetyl-CoA/propionyl-CoA carboxylase, PccX subunit (pccX, K22568); propionyl-CoA/long-chain acyl-CoA carboxylase carboxyl transferase subunit (accD5, K27094); acyl-CoA carboxylase epsilon subunit (accE5, accE, K27095).
Step 8: (S)-Methylmalonyl-CoA <=> (R)-Methylmalonyl-CoA. Reaction R02765: (R)-Methylmalonyl-CoA <=> (S)-Methylmalonyl-CoA [EC 5.1.99.1]. Catalysed by methylmalonyl-CoA/ethylmalonyl-CoA epimerase (MCEE, epi, K05606).
Step 9: Reaction R00833: (R)-Methylmalonyl-CoA <=> Succinyl-CoA [EC 5.4.99.2]. Catalysed by methylmalonyl-CoA mutase (MUT, K01847); methylmalonyl-CoA mutase, N-terminal domain (mcmA1, K01848); methylmalonyl-CoA mutase, C-terminal domain (mcmA2, K01849).
Step 10: Succinyl-CoA <=> Succinate. Reaction R00406: Succinyl-CoA + (S)-Malate <=> Succinate + L-Malyl-CoA [EC 2.8.3.22]. Catalysed by succinyl-CoA:(S)-malate CoA-transferase subunit A (smtA1, K14471); succinyl-CoA:(S)-malate CoA-transferase subunit B (smtB, K14472).
Step 11: Succinate <=> Fumarate. Reaction R02164: Quinone + Succinate <=> Hydroquinone + Fumarate [EC 1.3.5.1]. Catalysed by succinate dehydrogenase flavoprotein subunit (frdA, fdrA, K00233); succinate dehydrogenase (ubiquinone) flavoprotein subunit (SDHA, SDH1, K00234); succinate dehydrogenase (ubiquinone) iron-sulfur subunit (SDHB, SDH2, K00235); succinate dehydrogenase (ubiquinone) cytochrome b560 subunit (SDHC, SDH3, K00236); succinate dehydrogenase (ubiquinone) membrane anchor subunit (SDHD, SDH4, K00237); succinate dehydrogenase flavoprotein subunit (sdhA, frdA, K00239); succinate dehydrogenase iron-sulfur subunit (sdhB, frdB, K00240); succinate dehydrogenase cytochrome b subunit (sdhC, frdC, K00241); succinate dehydrogenase membrane anchor subunit (sdhD, frdD, K00242); succinate dehydrogenase flavoprotein subunit (frdA, K00244); succinate dehydrogenase iron-sulfur subunit (frdB, K00245); succinate dehydrogenase subunit C (frdC, K00246); succinate dehydrogenase subunit D (frdD, K00247); succinate dehydrogenase subunit D (sdhD, frdD, K18859); succinate dehydrogenase subunit D (sdhD, frdD, K18860); succinate dehydrogenase (ubiquinone) subunit 4 (SDH4, K25801); succinate dehydrogenase iron-sulfur subunit (frdB, fdrB, K25995); succinate dehydrogenase subunit C (frdC, fdrC, K25996).
Step 12: Fumarate <=> (S)-Malate. Reaction R01082: (S)-Malate <=> Fumarate + H2O [EC 4.2.1.2]. Catalysed by fumarate hydratase D (fumD, K01675); fumarate hydratase, class I (fumA, fumB, K01676); fumarate hydratase subunit alpha (fumA, K01677); fumarate hydratase subunit beta (fumB, K01678); fumarate hydratase, class II (fumC, FH, K01679); fumarate hydratase E (fumE, K01774).
Step 13: (S)-Malate <=> L-Malyl-CoA. Reaction R00406 (smtA1, smtB), as in step 10 of module M00376.
Step 14: Reaction R00473: L-Malyl-CoA <=> Acetyl-CoA + Glyoxylate [EC 4.1.3.24]. Catalysed by malyl-CoA/(S)-citramalyl-CoA lyase (mcl, K08691); bifunctional (S)-malyl-CoA lyase/thioesterase (aceB, K19282).
Step 15: From the product of step 6: Propanoyl-CoA <=> L-erythro-3-Methylmalyl-CoA. Reaction R00934: Propanoyl-CoA + Glyoxylate <=> L-erythro-3-Methylmalyl-CoA [EC 4.1.3.24]. Catalysed by malyl-CoA/(S)-citramalyl-CoA lyase (mcl, K08691); beta-methylmalyl-CoA/(S)-malyl-CoA lyase (mcl, K19281).
Step 16: L-erythro-3-Methylmalyl-CoA <=> 2-Methylfumaryl-CoA. Reaction R05076: L-erythro-3-Methylmalyl-CoA <=> 2-Methylfumaryl-CoA + H2O [EC 4.2.1.148]. Catalysed by 2-methylfumaryl-CoA hydratase (mch, mcd, K14449).
Step 17: Reaction R09283: 2-Methylfumaryl-CoA <=> 3-Methylfumaryl-CoA [EC 5.4.1.3]. Catalysed by 2-methylfumaryl-CoA isomerase (mct, K14470).
Step 18: 3-Methylfumaryl-CoA <=> (3S)-Citramalyl-CoA. Reaction R09282: 3-Methylfumaryl-CoA + H2O <=> (3S)-Citramalyl-CoA [EC 4.2.1.153]. Catalysed by 3-methylfumaryl-CoA hydratase (meh, K09709).
Step 19: Reaction R00237: (3S)-Citramalyl-CoA <=> Acetyl-CoA + Pyruvate [EC 4.1.3.25]. Catalysed by malyl-CoA/(S)-citramalyl-CoA lyase (mcl, K08691); (S)-citramalyl-CoA lyase (K18292); (S)-citramalyl-CoA lyase (CLYBL, K11390).

Ergocalciferol biosynthesis, FPP => ergosterol/ergocalciferol (module M00102):
Step 1: trans,trans-Farnesyl diphosphate <=> Presqualene diphosphate. Reaction R00702: 2 trans,trans-Farnesyl diphosphate <=> Diphosphate + Presqualene diphosphate [EC 2.5.1.103, 2.5.1.21, 2.5.1.96]. Catalysed by farnesyl-diphosphate farnesyltransferase (FDFT1, K00801); 4,4'-diapophytoene synthase (crtM, K10208).
Step 2: Presqualene diphosphate <=> Squalene. Reaction R02872: Presqualene diphosphate + NADPH + H+ <=> Diphosphate + Squalene + NADP+ [EC 1.3.1.96, 2.5.1.21]. Catalysed by farnesyl-diphosphate farnesyltransferase (FDFT1, K00801).
Step 3: Squalene <=> (S)-2,3-Epoxysqualene. Reaction R02874: Squalene + Oxygen + [Reduced NADPH---hemoprotein reductase] <=> (S)-2,3-Epoxysqualene + [Oxidized NADPH---hemoprotein reductase] + H2O [EC 1.14.14.17]. Catalysed by squalene monooxygenase (SQLE, ERG1, K00511).
Step 4: Reaction R03199: (S)-2,3-Epoxysqualene <=> Lanosterol [EC 5.4.99.7]. Catalysed by lanosterol synthase (LSS, ERG7, K01852).
Step 5: Lanosterol <=> 4,4-Dimethyl-5alpha-cholesta-8,14,24-trien-3beta-ol. Reaction R05640: Lanosterol + 3 [Reduced NADPH---hemoprotein reductase] + 3 Oxygen <=> 4,4-Dimethyl-5alpha-cholesta-8,14,24-trien-3beta-ol + Formate + 3 [Oxidized NADPH---hemoprotein reductase] + 4 H2O [EC 1.14.14.154]. Catalysed by sterol 14alpha-demethylase (CYP51, K05917).
Step 6: 4,4-Dimethyl-5alpha-cholesta-8,14,24-trien-3beta-ol <=> 14-Demethyllanosterol. Reaction R05639: 14-Demethyllanosterol + NADP+ <=> 4,4-Dimethyl-5alpha-cholesta-8,14,24-trien-3beta-ol + NADPH + H+ [EC 1.3.1.70]. Catalysed by Delta14-sterol reductase (TM7SF2, ERG24, K00222); Delta14-sterol reductase (lamin-B receptor) (LBR, K19532).
Step 7: 14-Demethyllanosterol <=> 4alpha-Methylzymosterol-4-carboxylate. Reaction R07509: 14-Demethyllanosterol + 6 Ferrocytochrome b5 + 3 Oxygen + 6 H+ <=> 4alpha-Methylzymosterol-4-carboxylate + 6 Ferricytochrome b5 + 4 H2O [EC 1.14.18.9]. Catalysed by methylsterol monooxygenase (MESO1, ERG25, K07750).
Step 8: 4alpha-Methylzymosterol-4-carboxylate <=> 3-Keto-4-methylzymosterol. Reaction R07494: 4alpha-Methylzymosterol-4-carboxylate + NADP+ <=> 3-Keto-4-methylzymosterol + NADPH + H+ + CO2 [EC 1.1.1.170]. Catalysed by sterol-4alpha-carboxylate 3-dehydrogenase (decarboxylating) (NSDHL, ERG26, K07748).
Step 9: 3-Keto-4-methylzymosterol <=> 4alpha-Methylzymosterol. Reaction R07495: 3-Keto-4-methylzymosterol + NADPH + H+ <=> 4alpha-Methylzymosterol + NADP+ [EC 1.1.1.270]. Catalysed by 3-keto steroid reductase (ERG27, K09827); 17beta-estradiol 17-dehydrogenase / 3beta-hydroxysteroid 3-dehydrogenase (HSD17B7, K13373).
Step 10: 4alpha-Methylzymosterol <=> 4alpha-Carboxy-5alpha-cholesta-8,24-dien-3beta-ol. Reaction R12403: 4alpha-Methylzymosterol + 6 Ferrocytochrome b5 + 3 Oxygen + 6 H+ <=> 4alpha-Carboxy-5alpha-cholesta-8,24-dien-3beta-ol + 6 Ferricytochrome b5 + 4 H2O [EC 1.14.18.9]. Catalysed by methylsterol monooxygenase (MESO1, ERG25, K07750).
Step 11: 4alpha-Carboxy-5alpha-cholesta-8,24-dien-3beta-ol <=> Zymosterone. Reaction R12404: 4alpha-Carboxy-5alpha-cholesta-8,24-dien-3beta-ol + NADP+ <=> Zymosterone + NADPH + H+ + CO2 [EC 1.1.1.170]. Catalysed by sterol-4alpha-carboxylate 3-dehydrogenase (decarboxylating) (NSDHL, ERG26, K07748).
Step 12: Zymosterone <=> Zymosterol. Reaction R12405: Zymosterone + NADPH + H+ <=> Zymosterol + NADP+ [EC 1.1.1.270]. Catalysed by 3-keto steroid reductase (ERG27, K09827); 17beta-estradiol 17-dehydrogenase / 3beta-hydroxysteroid 3-dehydrogenase (HSD17B7, K13373).
Step 13: Zymosterol <=> Fecosterol. Reaction R04427: S-Adenosyl-L-methionine + Zymosterol <=> S-Adenosyl-L-homocysteine + Fecosterol [EC 2.1.1.41]. Catalysed by sterol 24-C-methyltransferase (SMT1, ERG6, K00559).
Step 14: Reaction R07497: Fecosterol <=> Episterol. Catalysed by C-8 sterol isomerase (ERG2, K09829).
Step 15: Episterol <=> 5-Dehydroepisterol. Reaction R07491 (SC5DL), as in step 20 of module M00917.
Step 16: 5-Dehydroepisterol <=> Ergosta-5,7,22,24(28)-tetraen-3beta-ol. Reaction R07506: 5-Dehydroepisterol + NADPH + H+ + Oxygen <=> Ergosta-5,7,22,24(28)-tetraen-3beta-ol + NADP+ + 2 H2O [EC 1.14.19.41]. Catalysed by sterol 22-desaturase (ERG5, CYP61A, K09831).
Step 17: Ergosta-5,7,22,24(28)-tetraen-3beta-ol <=> Ergosterol. Reaction R05641: Ergosterol + NADP+ <=> Ergosta-5,7,22,24(28)-tetraen-3beta-ol + NADPH + H+ [EC 1.3.1.71]. Catalysed by Delta24(24(1))-sterol reductase (ERG4, K00223).
Step 18: Ergosterol <=> Vitamin D2. Reaction R03677: Ergosterol + hn <=> Vitamin D2. Non-enzymatic.

Type II polyketide backbone biosynthesis, acyl-CoA + malonyl-CoA => polyketide (module M00778):
Step 1: Malonyl-CoA <=> 3,5,7,9,11,13,15-Heptaoxo-hexadecanoyl-[acp]. Reaction R09258: 8 Malonyl-CoA + Acyl-carrier protein <=> 3,5,7,9,11,13,15-Heptaoxo-hexadecanoyl-[acp] + 8 CO2 + 8 CoA [EC 2.3.1.-]. Catalysed by minimal PKS ketosynthase (KS/KS alpha) (actI1, oxyA, K05551); minimal PKS chain-length factor (CLF/KS beta) (actI2, oxyB, K05552); minimal PKS acyl carrier protein (actI3, oxyC, K05553).
Step 2: Reaction R09259: 3,5,7,9,11,13,15-Heptaoxo-hexadecanoyl-[acp] <=> 7,9,12-Octaketide intermediate 1. Catalysed by minimal PKS ketosynthase (KS/KS alpha) (actI1, oxyA, K05551); minimal PKS chain-length factor (CLF/KS beta) (actI2, oxyB, K05552); minimal PKS acyl carrier protein (actI3, oxyC, K05553).
Step 3: 7,9,12-Octaketide intermediate 1 <=> 7,9,12-Octaketide intermediate 2. Reaction R09262: 7,9,12-Octaketide intermediate 1 + NADPH + H+ <=> 7,9,12-Octaketide intermediate 2 + NADP+ [EC 1.1.1.-]. Catalysed by ketoreductase (actIII, oxyJ, K12420).
Step 4: 7,9,12-Octaketide intermediate 2 <=> 7,9,12-Octaketide intermediate 3. Reaction R09265: 7,9,12-Octaketide intermediate 2 <=> 7,9,12-Octaketide intermediate 3 + 2 H2O [EC 4.2.1.-]. Catalysed by aromatase (actVII, K05554).
